Caption: The peripheral immune response to stroke is initiated within minutes after stroke onset. DAMP are originated from dying or stressed cells within the ischemic brain or actively secreted by immune cells upon activation. Circulating DAMPs activate peripheral immune cells and provoke a massive expression and release of pro‐inflammatory cytokines into the bloodstream. Within the acute phase, stroke also induces the mobilization of more leukocytes from the spleen and the bone marrow as well as the activation of neurogenic pathways. In the subacute phase, within hours to days after stroke onset, a state of immunosuppression is triggered. The prolonged overactivation of neurogenic pathways as well as DAMP and other pro‐inflammatory mediators acutely released after stroke gradually induce lymphopenia due to massive cell death and the pronounced bias towards the monocyte differentiation pathway in bone marrow hematopoiesis. The is also a disbalance between Type 1 (Th1) and Type 2 (Th2) helper T cells and circulating monocytes are less capable of providing costimulatory signals. Later in time, a long‐term phase compromising peripheral immunity is characterized by chronic and sustained high levels of DAMP and pro‐inflammatory cytokines.
Paper: Systemic inflammation after stroke: implications for post‐stroke comorbidities. Alba Simats, et al. EMBO Mol Med. 2022 Sep;14(9):e16269. PMC9449596, F1
Pathway figure: Main hallmarks of poststroke systemic inflammation over time
